Enzyme: L-tyrosine peroxygenase
EC 1.11.2.6
Class: Oxidoreductases > Acting on a peroxide as acceptor > Peroxygenases
Systematic name: L-tyrosine:hydrogen-peroxide oxidoreductase (L-dopa-forming)

Reaction
- L-tyrosine + H2O2 = L-dopa + H2O

Reactions in KEGG
- L-Tyrosine + Hydrogen peroxide <=> 3,4-Dihydroxy-L-phenylalanine + H2O (R12611)

Substrates
- L-tyrosine; H2O2

Products
- L-dopa; H2O

Pathways
- Tyrosine metabolism (map00350)
- Metabolic pathways (map01100)
- Biosynthesis of secondary metabolites (map01110)

Comment
- The enzyme from the bacterium Streptomyces lincolnensis participates in the biosynthesis of the antibiotic lincomycin A, while that from Streptomyces refuineus is involved in anthramycin biosynthesis. The enzyme, which contains a heme b cofactor, is rapidly inactivated in the presence of hydrogen peroxide, but the presence of L-tyrosine protects it. cf. EC 1.11.2.5, 3-methyl-L-tyrosine peroxygenase.

Orthologs
- L-tyrosine peroxygenase (lmbB2, K24287)

History
- EC 1.11.2.6 created 2020

References
- Neusser D et al. The genes lmbB1 and lmbB2 of Streptomyces lincolnensis encode enzymes involved in the conversion of L-tyrosine to propylproline during the biosynthesis of the antibiotic lincomycin A. Arch Microbiol 169:322-32 (1998) PMID:9531633
- Connor KL et al. A heme peroxidase with a functional role as an L-tyrosine hydroxylase in the biosynthesis of anthramycin. Biochemistry 50:8926-36 (2011) PMID:21919439
